Mmp13 (MGI:MGI:1340026)
GO-CAM causal activity model. Organism: Mus musculus.

Annotated activities:
- Mmp13 has metalloendopeptidase activity [PMID 14702107]
- Mmp13 acts causally upstream of or within protein metabolic process [PMID 11953314]
- Mmp13 acts causally upstream of or within collagen catabolic process [PMID 15563592]
- Mmp13 acts causally upstream of or within growth plate cartilage development [PMID 21444811]
- Mmp13 has peptidase activity [PMID 15581614]